The hypothetical mechanism of cPLA2A activation in response to inflammatory agonists and the generation of ceramide 1-phosphate
Ceramide 1-Phosphate Is Required for the Translocation of Group IVA Cytosolic Phospholipase A2 and Prostaglandin Synthesis. Nadia F. Lamour, et al. J Biol Chem. 2009 Sep 25;284(39):26897-26907. PMC2785377, F5

The hypothetical mechanism of cPLA2α activation in response to inflammatory agonists and the generation of ceramide 1-phosphate. The role of C1P in cPLA2α activation and eicosanoid synthesis in response to inflammatory agonists begins with the activation of CERK by increases in intracellular calcium (light blue) and other possibly other unknown mechanisms (e.g. CAMKII phosphorylation) after activation of a receptor by an inflammatory agonists (e.g. ATP via the purinergic receptor). CERK utilizes ceramide (dark purple) provided by CERT (ceramide transport protein) to produce C1P membrane structures (dark green) localized near phosphoinositides (dark blue). Simultaneously, cPLA2α is phosphorylated by CAMKII and enzymes of the mitogen-activated protein kinase pathway in the C terminus leading to a fully active enzyme. cPLA2α is then recruited to the trans-Golgi via C1P association with the C1P interaction site (light pink) in the CaLB domain, which penetrates the membrane via calcium binding subdomains I and III (dark red). Membrane penetration of the catalytic (cat)domain follows, which is dramatically enhanced by association with PIPs via the specific PIP interaction site (yellow). AA is then produced via the action of this enzyme and utilized by cyclooxygenases or lipoxygenases (e.g. COX-2 or 5-LO) beginning the eicosanoid biosynthetic pathway.
